flii (ZFIN:ZDB-GENE-071212-3)
GO-CAM causal activity model. Organism: Danio rerio.

Annotated activities:
- flii acts causally upstream of or within sarcomere organization [mutant phenotype: PMID 21554867]